ilaprazole
Rattus norvegicus, Comparative Toxicogenomics Database, MeSH C119615

Effects on cell and tissue processes:
- ilaprazole results in decreased membrane lipid catabolic process, in Stomach (PMID 11350494)
